A KEGG ortholog group

Functional classification:
KEGG Orthology (KO) > Brite Hierarchies > Protein families: genetic information processing > Ribosome biogenesis
KEGG Orthology (KO) > Brite Hierarchies > Protein families: signaling and cellular processes > Antimicrobial resistance genes
Enzymes > 2. Transferases > 2.1  Transferring one-carbon groups > 2.1.1  Methyltransferases > 2.1.1.224  23S rRNA (adenine2503-C8)-methyltransferase
Ribosome biogenesis > Prokaryotic type > rRNA modification factors > 23S rRNA modification factors
Antimicrobial resistance genes > Gene variants > Macrolide resistance genes > 23S rRNA methyltransferases
Antimicrobial resistance genes > Gene variants > Phenicol resistance genes > 23S rRNA methyltransferase

Name of this ortholog: 23S rRNA (adenine-C8)-methyltransferase
KEGG ortholog K15632
Symbol: cfr
EC: 2.1.1.224

References:
Boal AK et al. Structural basis for methyl transfer by a radical SAM enzyme. Science 332:1089-92 (2011) PMID:21527678
